Schematic model of data mining and virtual screening process
Systems biology approaches based discovery of a small molecule inhibitor targeting both c-Met/PARP-1 and inducing cell death in breast cancer. Tian Yu, et al. J Cancer. 2020;11(9):2656-2666. PMC7065998, F1

The schematic model of data mining and virtual screening process. We systematically combined two microarray datasets and analyzed these data by using GO and pathway enrichment analysis to predict hub proteins in breast cancer.

Possible Homo sapiens genes, matched automatically to the figure's text: MET, PPL, PARP1, PARP2, PARP3, TIPARP, PARP6, PARP8, PARP10, PARP15, PARP4, TNKS, PARP14, PARP16, PARP11, PARP12, TNKS2, PARP9
